# acetyl-CoA:L-glutamate-5-semialdehyde N-acetyltransferase
KEGG reaction R12085

Equation
Acetyl-CoA + L-Glutamate 5-semialdehyde <=> CoA + N-Acetyl-L-glutamate 5-semialdehyde

Compounds
CoA (C00010, C21H36N7O16P3S)
Acetyl-CoA (C00024, C23H38N7O17P3S)
L-Glutamate 5-semialdehyde (C01165, C5H9NO3)
N-Acetyl-L-glutamate 5-semialdehyde (C01250, C7H11NO4)

Substrate-product pairs
CoA / Acetyl-CoA (RC00004)
L-Glutamate 5-semialdehyde / N-Acetyl-L-glutamate 5-semialdehyde (RC00064)

Pathways
Arginine and proline metabolism (map00330)
Metabolic pathways (map01100)
Biosynthesis of secondary metabolites (map01110)

Enzymes
L-glutamate-5-semialdehyde N-acetyltransferase (EC 2.3.1.271)

Orthologs
L-glutamate-5-semialdehyde N-acetyltransferase (MRP, K22842)

Cross-references
RHEA: 48235
